SynGO synapse annotation of Rpl13a
Organism: Mus musculus
Type: Gene Ontology causal activity model
Rationale: 14/5/2018 Pim rule: NAS_CPLX_2 rationale: Polyribosomes are present in dendritic spines (PMID:12165474, electron microscopy). The ribosome is the central holoenzyme in the process of "translation (GO:0006412)". RL13A is a generally accepted constituent of the ribosome that together with other ribosomal subunits contributes to the intrinsic activity of the ribosomal complex.. No functions of RL13A are known independent from the ribosomal complex. Inference to term "translation (GO:0006412)" occurs_in "postsynapse (GO:0098794:)" is trivial. C_ref CC: PMID:12165474 (dendritic spine head) P_inf CC: SynGO ID #3140 P_inf CC additional: - Biesemann et al.(2014), PMID:24413018, TableS1, prep:synapse - Bayes et al.(2012), PMID:23071613, TableS1, prep:psd - Takamori et al.(2006), PMID:17110340, TableS1, prep:sv - Collins et al.(2006), PMID:16635246, consensus, prep:psd - Distler et al.(2014), PMID:25211037, Table S1, prep:synapse - Pocklington et al.(2006), PMID:16738568, Table S1, prep:masc-complex Complex membership: RL13A protein is a fixed member of the 60S ribosomal subunit complex. - Shown in crystal structure (PMID:28138070, see Fig.1, name: ul13) - GO annotations to "structural constituent of ribosome (GO:0003735)" (ISO and IEA). Experimental description: "In-depth protein profiling of the postsynaptic density from mouse hippocampus using data-independent acquisition proteomics."

Annotated activities:
1. activity of Rpl13a [PMID 25211037]
   part of: translation at postsynapse [PMID 25211037]

Gene products: Rpl13a